Relations of Homo sapiens PLK1 in PhosphoSitePlus, through Pathway Commons

PLK1 changes the state of ANAPC1 [PMID 11859075, 14657031, 15302935, 16565220, 16964243, 18220336 and 53 more]; ANAPC4 [PMID 11859075, 14657031, 18452278, 18669648, 19413330, 19690332 and 12 more]; ANAPC7 [PMID 11859075, 14657031, 18420821, 27251275]; BORA [PMID 18378770, 18521620, 23592782, 25742493, 34759346]; CDC16 [PMID 11859075, 14657031, 21712546, 22067460]; CDC20 [PMID 15469984, 15964272, 23643811]; CDC23 [PMID 11859075, 14657031, 18420821, 18669648, 20068231, 21983960 and 7 more]; CDC27 [PMID 11859075, 14657031, 16565220, 16964243, 18420821, 18669648 and 18 more]; CDCA5 [PMID 11509732, 11931760, 15241476, 15737063, 16964243, 18669648 and 6 more]; FIRRM [PMID 23186163, 24719451, 27251275, 34260926]; FOXM1 [PMID 19160488, 19651622, 20068231, 21712546, 22424773, 25533473 and 2 more]; GORASP1 [PMID 11447294, 12839990, 15678101, 20937827, 22523075]; GTSE1 [PMID 20068231, 20577264, 21983960, 23312004, 23882029]; MAD2L1BP [PMID 15964272, 17081991, 21712546, 21857030, 21983960, 22067460 and 10 more]; NCAPD3 [PMID 21498573]; NCAPH2 [PMID 21498573, 25159151, 28717250].
PLK1 controls phosphorylation of ACTB [PMID 18510355, 19764811, 20068231, 20071362, 20833797, 21712546 and 7 more]; ANAPC1 [PMID 14657031, 15302935, 16565220, 16964243, 18220336, 18420821 and 52 more]; ANAPC4 [PMID 14657031, 18452278, 18669648, 19413330, 19690332, 20363803 and 11 more]; ANAPC7 [PMID 14657031, 18420821, 27251275]; ATXN10 [PMID 21857149, 25666058]; AURKB [PMID 18220336, 18691976, 20097925, 21712546, 22322096, 31819079 and 1 more]; AXIN2 [PMID 26438599]; BCL2L1 [PMID 12633850, 17369848, 18794113, 18974096, 19574224, 20363734 and 10 more]; BIRC5 [PMID 17612487, 20427271, 21148584, 24069188, 27332895, 33710603]; BORA [PMID 18378770, 18521620, 23592782, 25742493, 34759346]; BRCA1 [PMID 22424773, 25159151, 26745677, 34301763]; BRCA2 [PMID 12815053, 24448238, 32286328]; BRF1 [PMID 18669648, 21712546, 22115753, 22281053, 27184836]; BUB1B [PMID 17376779, 17785528, 20016069, 21406692, 21712546, 23079597 and 6 more]; CASP8 [PMID 24484936]; CCNB1 [PMID 10395539, 11242082, 12447691, 12524548, 18062778, 20117088 and 7 more]; CCNT1 [PMID 21712546, 23186163, 23977272, 25159151]; CDC16 [PMID 14657031, 21712546, 22067460]; CDC20 [PMID 23643811]; CDC23 [PMID 14657031, 18420821, 18669648, 20068231, 21983960, 22067460 and 6 more]; CDC25B [PMID 11333986, 15128871, 15150265, 16082213, 16861915, 19276368 and 20 more]; CDC25C [PMID 8703070, 10980711, 11408585, 11897663, 14968113, 18062778 and 3 more]; CDC27 [PMID 14657031, 16565220, 16964243, 18420821, 18669648, 19413330 and 17 more]; CDC6 [PMID 21041660]; CDCA5 [PMID 16964243, 18669648, 19690332, 21712546, 21878504, 23901111 and 1 more].
PLK1 controls phosphorylation of CENPQ [PMID 20068231, 21712546, 22424773, 23186163, 23749302, 24719451 and 2 more]; CENPU [PMID 17081991, 21454580, 34094674, 34551298]; CEP192 [PMID 26012549]; CEP55 [PMID 16198290, 16964243, 18669648, 19413330, 19664994, 19691289 and 15 more]; CEP68 [PMID 25503564]; CHEK2 [PMID 10744722, 10973490, 11025670, 11085506, 11096068, 11390408 and 198 more]; CIP2A [PMID 16964243, 18691976, 20068231, 20097925, 20860994, 21659604 and 7 more]; CLASP2 [PMID 19276368, 19690332, 21712546, 22251793, 23045552, 23749302 and 2 more]; CLIP1 [PMID 16964243, 18077418, 18187866, 18669648, 19413330, 19651622 and 27 more]; CLSPN [PMID 16885021, 16885022, 16934469]; CTNNB1 [PMID 19001871, 24275569, 34585824, 36793862]; DCTN1 [PMID 20679239, 23661607]; DVL2 [PMID 20823832]; ERCC6L [PMID 17218258, 21983960, 23312004, 36719798]; ESPL1 [PMID 17974570, 18669648, 19690332, 21983960, 22115753, 22424773 and 2 more]; FADD [PMID 10640736, 12702765, 12954630, 15001534, 15906275, 16061179 and 17 more]; FBXO5 [PMID 15148369, 15469984]; FIRRM [PMID 23186163, 24719451, 27251275, 34260926]; FOXM1 [PMID 19160488, 19651622, 20068231, 21712546, 22424773, 25533473 and 2 more]; GORASP1 [PMID 22523075]; GTSE1 [PMID 20068231, 20577264, 21983960, 23312004, 23882029]; HNRNPU [PMID 18220336, 18452278, 18669648, 19276368, 19351595, 19415658 and 37 more]; HSF1 [PMID 15760475, 18794143, 19934326, 21712546, 23186163, 25159151 and 3 more]; HSPA1A [PMID 16964243, 18691976, 19764811, 20068231, 20097925, 20363803 and 10 more]; IKBKB [PMID 18957422, 19202066, 24386391, 35966593].
PLK1 controls phosphorylation of IRS1 [PMID 15849359, 36925548]; KAT7 [PMID 17525332, 18250300, 18669648, 19413330, 19651622, 19664995 and 30 more]; KDM1A [PMID 18669648, 19415658, 20363803, 21712546, 21983960, 22115753 and 2 more]; KIF2A [PMID 19351716, 25660017]; KIF2B [PMID 22535524]; KIF2C [PMID 18452278, 20068231, 21983960, 22067460, 22424773, 25159151 and 3 more]; KIZ [PMID 16980960]; KLF4 [PMID 23186163, 31281496]; KMT2E [PMID 27002166]; KNL1 [PMID 24363448, 26119734]; LRRK1 [PMID 26192437, 36254578]; MAD1L1 [PMID 18922800, 27251275, 29162720]; MAD2L1BP [PMID 21712546, 21857030, 21983960, 22067460, 22424773, 23186163 and 8 more]; MAP2K1 [PMID 7731726, 8131746, 8621729, 10206983, 11042690, 11279135 and 99 more]; MAP2K2 [PMID 10206983, 11971971, 12609978, 12775708, 15175348, 15466476 and 58 more]; MAP9 [PMID 20615875, 22617229]; MDC1 [PMID 22234877, 22424773, 24349352, 27251275, 28193847]; MDM2 [PMID 12167711, 12383858, 16335531, 19833129, 20708156, 21990374 and 1 more]; MRE11 [PMID 15302935, 15845385, 16083285, 18452278, 18491316, 18669648 and 38 more]; MTHFR [PMID 28820331]; MYC [PMID 1651323, 8386367, 10551811, 10866684, 11018017, 11243879 and 96 more]; NCAPD3 [PMID 21498573]; NCAPH2 [PMID 25159151, 28717250]; NEDD1 [PMID 18691976, 19509060, 20097925, 20363803, 20860994, 21712546 and 8 more]; NEK9 [PMID 11864968, 14660563, 16079175, 21642957].
PLK1 controls phosphorylation of NINL [PMID 12852856]; NOTCH1 [PMID 23312004, 24275569, 31597699]; NPM1 [PMID 15190079, 15358159, 16944950, 19276368, 19413330, 19651622 and 25 more]; NUAK1 [PMID 24785407]; NUDC [PMID 12679384, 12852857, 16860740, 24069238]; OPTN [PMID 18212344, 19651622, 19664994, 20166139, 21617041, 21712546 and 19 more]; ORC2 [PMID 21947279, 23188630]; PARP10 [PMID 32060423]; PCNT [PMID 22184200, 24466316]; PIN1 [PMID 16118204, 22926167]; PINX1 [PMID 20573420, 23749302, 27251275]; PKMYT1 [PMID 12738781, 15692562, 18615013, 18691976, 24719451, 26597303 and 2 more]; PLEKHG6 [PMID 18694934, 25336641]; POLQ [PMID 37674080]; PPP1R7 [PMID 17081983, 18318008, 19413330, 19651622, 20068231, 20164059 and 24 more]; PPP6R2 [PMID 18669648, 18691976, 19369195, 19664994, 19690332, 20166139 and 14 more]; PRC1 [PMID 17351640, 19369195, 20097925, 22621898, 23911959, 23940115 and 2 more]; PRKAA2 [PMID 12391032, 12413941, 15312046, 15371448, 15465812, 15967841 and 131 more]; PRKDC [PMID 15302935, 17158925, 18452278, 18669648, 18691976, 19369195 and 26 more]; PRKN [PMID 15557340, 26148234, 26387737, 35256949]; PTEN [PMID 10866658, 11035045, 11431330, 12077256, 12869565, 14976311 and 29 more]; PTPN1 [PMID 23348582, 25159151]; RACGAP1 [PMID 16565220, 18452278, 18669648, 19468302, 19690332, 19691289 and 21 more]; RAD21 [PMID 11509732, 11931760, 15241476, 15737063, 18452278, 18669648 and 11 more]; RAD51 [PMID 22325354, 24835992, 26059434, 26811421, 34197606].
PLK1 controls phosphorylation of RAN [PMID 16930555, 20068231, 20363803, 20805321, 21406692, 21712546 and 6 more]; RAP1GAP [PMID 14660640, 25329897]; RB1 [PMID 35950917]; RBBP8 [PMID 18452278, 20068231, 21712546, 22424773, 22617229, 23186163 and 5 more]; REST [PMID 25453754, 29156689]; RIOK2 [PMID 17081983, 18669648, 18691976, 19369195, 19651622, 19690332 and 29 more]; RSF1 [PMID 18452278, 18491316, 18669648, 19276368, 19351860, 19413330 and 27 more]; RUVBL1 [PMID 26201077]; SMAD4 [PMID 35437307]; SNCA [PMID 10617630, 10852916, 11813001, 12505616, 14579119, 14645218 and 84 more]; SNCB [PMID 19889641]; SRI [PMID 24427308]; STIL [PMID 26101219, 27112295, 31115335]; STK3 [PMID 18669648, 18691976, 19276368, 19369195, 19651622, 19690332 and 32 more]; STK38 [PMID 22142472, 25159151, 26057687]; SUGT1 [PMID 20068231, 21712546, 21864708, 22869522, 23749302, 24719451 and 1 more]; SUN1 [PMID 25482198]; SUZ12 [PMID 15302935, 18220336, 18452278, 18669648, 19276368, 19351860 and 35 more]; SVIL [PMID 21983960, 22617229, 23186163, 23749302, 23750008, 23911959 and 4 more]; TERF1 [PMID 18625707, 18669648, 22115753, 22424773, 22496350, 22617229]; TEX14 [PMID 22405274]; TNKS [PMID 17026964, 21818122]; TOP2A [PMID 7499337, 7635160, 7961967, 8939955, 11699638, 16565220 and 39 more]; TOPORS [PMID 19053840, 19473992, 19821153, 26872363]; TP53BP1 [PMID 18452278, 18669648, 19413330, 19651622, 19664994, 19690332 and 25 more].
PLK1 controls phosphorylation of TP73 [PMID 18174154, 18418051, 25379016]; TPT1 [PMID 12167714, 17287340, 18669648, 20562096, 21983960, 23749302 and 9 more]; TRIOBP [PMID 22820163, 24692559]; TSC1 [PMID 25159151, 27251275, 29559472]; TTK [PMID 7678926, 17728254, 18083840, 18452278, 18545697, 18669648 and 33 more]; UHRF1 [PMID 21712546, 37788997]; USP16 [PMID 24013421, 26323689]; VCP [PMID 35430615]; VIM [PMID 7983050, 9794428, 14762106, 15766329, 16140754, 16565220 and 90 more]; WDCP [PMID 18669648, 21712546, 21983960, 22617229, 23186163, 23749302 and 2 more]; WDR62 [PMID 28973348]; WEE1 [PMID 7681363, 8515817, 15037762, 15070733, 15350223, 16085715 and 1 more]; YAP1 [PMID 28171658, 32271880]; YY1 [PMID 21253604]; ZMYM2 [PMID 16964243, 19413330, 19664994, 19664995, 19690332, 20068231 and 20 more].
PLK1 has its phosphorylation controlled by ABL1 [PMID 18180459, 21712546, 21983960, 27899378, 38360978]; AURKA [PMID 10980711, 11854496, 12207013, 15611664, 15713655, 18477460 and 73 more]; AURKB [PMID 10980711, 11854496, 12207013, 15611664, 15713655, 18477460 and 72 more]; CHEK1 [PMID 10980711, 11854496, 12207013, 15611664, 15713655, 18477460 and 73 more]; MAP3K8 [PMID 10980711, 11854496, 12207013, 15611664, 15713655, 18477460 and 73 more]; MAPKAPK2 [PMID 18695677, 20860994, 23749302, 25159151, 25850435]; PAK1 [PMID 18427546]; PLK2 [PMID 12207013, 15611664, 15713655, 19706541, 19804365, 23312004 and 3 more]; STK10 [PMID 10980711, 11854496, 12207013, 15611664, 15713655, 18477460 and 72 more]; VRK2 [PMID 10980711, 11854496, 12207013, 15611664, 15713655, 18477460 and 72 more].